EC 1.1.3.20: long-chain-alcohol oxidase (BRENDA) (part 2 of 2)

Protein in Aspergillus terreus: isolated from the oil-contaminated soil sample, collected from an oil field of Assam, enzyme form H3 [Kumar 2006]; the fungus produces the enzyme during growth on hydrocarbon substrates [Goswami 2013]
Natural substrates and products in Aspergillus terreus: long-chain alcohol + O2 -> long-chain aldehyde + H2O2 [Goswami 2013]
Substrates and products in Aspergillus terreus: the fungal enzyme forms H1, H2, H3, and H4 have similar biochemical properties, but show different substrate specificities from short chain alcohol oxidase for H1, aryl alcohol oxidase for H4, and secondary alcohol oxidase for H2, H3 is a long chain alcohol oxidase, overview [Kumar 2006]; long-chain alcohol + O2 -> long-chain aldehyde + H2O2 (the enzyme oxidizes alcohol substrates with carbon chain length of usually above C6) [Goswami 2013]
Cofactors in Aspergillus terreus: no effects upon addition or deletion of FAD, flavin mononucleotide, NADP+, and NAD+ in the reaction mixture [Kumar 2006]; flavin (flavoenzyme) [Goswami 2013]
Activators (+) in Aspergillus terreus: no effects upon addition or deletion of FAD, flavin mononucleotide, NADP+, and NAD+ in the reaction mixture [Kumar 2006]
Inhibitors (-) in Aspergillus terreus: no effects upon addition or deletion of FAD, flavin mononucleotide, NADP+, and NAD+ in the reaction mixture [Kumar 2006]
Localisation in Aspergillus terreus: microsome [Kumar 2006, Goswami 2013]; glyoxysome [Goswami 2013]; membrane [Goswami 2013]; mitochondrion [Goswami 2013]
Source tissue in Aspergillus terreus: culture condition:n-hexadecane-grown cell [Kumar 2006]; evaluation of different carbon sources for growth, overview [Kumar 2006]
Molecular weight in Aspergillus terreus: 272000 Da (isozymes H2, H3, and H4, native PAGE) [Kumar 2006]
pH optimum in Aspergillus terreus: 8.5 [Kumar 2006]
pH range in Aspergillus terreus: 6-9.5 (high activity) [Goswami 2013]
Temperature optimum in Aspergillus terreus: 30 °C [Kumar 2006]; 20-30 °C [Goswami 2013]
Temperature range in Aspergillus terreus: 45 °C (active up to) [Goswami 2013]
Thermal stability in Aspergillus terreus: 30 °C (unstable above) [Kumar 2006]
Names used in Aspergillus terreus: fatty alcohol oxidase [Kumar 2006, Goswami 2013]; LCAO [Kumar 2006, Goswami 2013]; long chain alcohol oxidase [Kumar 2006, Goswami 2013]; long chain fatty acid oxidase [Kumar 2006]; long chain fatty alcohol oxidase [Kumar 2006]; alcohol: O2 oxidoreductase [Goswami 2013]; FAO [Goswami 2013]

Protein in Mucor circinelloides: studied in [Silva-Jimenez 2009, Goswami 2013]
Natural substrates and products in Mucor circinelloides: long-chain alcohol + O2 -> long-chain aldehyde + H2O2 [Goswami 2013]
Substrates and products in Mucor circinelloides: long-chain alcohol + O2 -> long-chain aldehyde + H2O2 (the enzyme oxidizes alcohol substrates with carbon chain length of usually above C6) [Goswami 2013]
Cofactors in Mucor circinelloides: flavin (flavoenzyme) [Goswami 2013]
Localisation in Mucor circinelloides: membrane (located on the inner face of the membrane) [Silva-Jimenez 2009]; soluble [Silva-Jimenez 2009, Goswami 2013]; glyoxysome [Goswami 2013]; membrane [Goswami 2013]; microsome [Goswami 2013]; mitochondrion [Goswami 2013]
Source tissue in Mucor circinelloides: culture condition:n-decane-grown cell [Silva-Jimenez 2009]; the fungus produces the enzyme during growth on hydrocarbon substrates [Goswami 2013]
Subunits in Mucor circinelloides: homooctamer (8 * 46000, SDS-PAGE) [Silva-Jimenez 2009]
Molecular weight in Mucor circinelloides: 46000 Da (8 * 46000, SDS-PAGE) [Silva-Jimenez 2009]; 350000 Da (native enzyme, gel filtration) [Silva-Jimenez 2009]
pH range in Mucor circinelloides: 6-9.5 (high activity) [Goswami 2013]
Temperature optimum in Mucor circinelloides: 20-30 °C [Goswami 2013]
Temperature range in Mucor circinelloides: 45 °C (active up to) [Goswami 2013]
pI in Mucor circinelloides: 6 (the enzyme has two isoelectric point components: 6.0 and 6.3, isoelectric focusing) [Silva-Jimenez 2009]; 6.3 (the enzyme has two isoelectric point components: 6.0 and 6.3, isoelectric focusing) [Silva-Jimenez 2009]
Names used in Mucor circinelloides: FAO [Silva-Jimenez 2009, Goswami 2013]; fatty alcohol oxidase [Silva-Jimenez 2009, Goswami 2013]; alcohol: O2 oxidoreductase [Goswami 2013]; LCAO [Goswami 2013]; long chain alcohol oxidase [Goswami 2013]

Protein in Arabidopsis thaliana: studied in [Cheng 2004, Goswami 2013]
Natural substrates and products in Arabidopsis thaliana: 2 long-chain alcohol + O2 -> 2 long-chain aldehyde + 2 H2O (involved in fatty acid metabolism) [Cheng 2004]; long-chain alcohol + O2 -> long-chain aldehyde + H2O2 [Goswami 2013]
Substrates and products in Arabidopsis thaliana: 1,16-hexadecanediol + O2 -> ? [Cheng 2004]; 1-dodecanol + O2 -> dodecanal + H2O2 [Cheng 2004]; 1-hexadecanol + O2 -> hexadecanal + H2O2 [Cheng 2004]; long-chain alcohol + O2 -> long-chain aldehyde + H2O2 (the enzyme oxidizes alcohol substrates with carbon chain length of usually above C6) [Goswami 2013]
Cofactors in Arabidopsis thaliana: flavin (flavoenzyme) [Goswami 2013]
Localisation in Arabidopsis thaliana: membrane [Cheng 2004, Goswami 2013]; glyoxysome [Goswami 2013]; microsome [Goswami 2013]; mitochondrion [Goswami 2013]
Molecular weight in Arabidopsis thaliana: 73000 Da (recombinant protein, SDS-PAGE) [Cheng 2004]
pH range in Arabidopsis thaliana: 6-9.5 (high activity) [Goswami 2013]
Temperature optimum in Arabidopsis thaliana: 20-30 °C [Goswami 2013]
Temperature range in Arabidopsis thaliana: 45 °C (active up to) [Goswami 2013]
Storage in Arabidopsis thaliana: -70°C, phosphate buffered saline, 25 mM Tris-HCl, pH 7.5, 0.3 M NaCl, 1 mM dithiothreitol, 20% glycerol [Cheng 2004]
Cloning in Arabidopsis thaliana: expressed as a His-tagged protein in Escherichia coli [Cheng 2004]
Purification in Arabidopsis thaliana: recombinant protein using His-tag [Cheng 2004]
Names used in Arabidopsis thaliana: alcohol: O2 oxidoreductase [Goswami 2013]; FAO [Goswami 2013]; fatty alcohol oxidase [Goswami 2013]; LCAO [Goswami 2013]; long chain alcohol oxidase [Goswami 2013]

Protein in Aspergillus sp. / Cladosporium sp.: studied in [Goswami 2013]
Natural substrates and products in Aspergillus sp. / Cladosporium sp.: long-chain alcohol + O2 -> long-chain aldehyde + H2O2 [Goswami 2013]
Substrates and products in Aspergillus sp. / Cladosporium sp.: long-chain alcohol + O2 -> long-chain aldehyde + H2O2 (the enzyme oxidizes alcohol substrates with carbon chain length of usually above C6) [Goswami 2013]
Cofactors in Aspergillus sp. / Cladosporium sp.: flavin (flavoenzyme) [Goswami 2013]
Localisation in Aspergillus sp. / Cladosporium sp.: glyoxysome [Goswami 2013]; membrane [Goswami 2013]; microsome [Goswami 2013]; mitochondrion [Goswami 2013]
Source tissue in Aspergillus sp. / Cladosporium sp.: the fungus produces the enzyme during growth on hydrocarbon substrates [Goswami 2013]
pH range in Aspergillus sp. / Cladosporium sp.: 6-9.5 (high activity) [Goswami 2013]
Temperature optimum in Aspergillus sp. / Cladosporium sp.: 20-30 °C [Goswami 2013]
Temperature range in Aspergillus sp. / Cladosporium sp.: 45 °C (active up to) [Goswami 2013]
Names used in Aspergillus sp. / Cladosporium sp.: alcohol: O2 oxidoreductase [Goswami 2013]; FAO [Goswami 2013]; fatty alcohol oxidase [Goswami 2013]; LCAO [Goswami 2013]; long chain alcohol oxidase [Goswami 2013]

Protein in Meyerozyma guilliermondii / Starmerella apicola / Torulopsis candida: studied in [Goswami 2013]
Natural substrates and products in Meyerozyma guilliermondii / Starmerella apicola / Torulopsis candida: long-chain alcohol + O2 -> long-chain aldehyde + H2O2 [Goswami 2013]
Substrates and products in Meyerozyma guilliermondii / Starmerella apicola / Torulopsis candida: long-chain alcohol + O2 -> long-chain aldehyde + H2O2 (the enzyme oxidizes alcohol substrates with carbon chain length of usually above C6) [Goswami 2013]
Cofactors in Meyerozyma guilliermondii / Starmerella apicola / Torulopsis candida: flavin (flavoenzyme) [Goswami 2013]
Localisation in Meyerozyma guilliermondii / Starmerella apicola / Torulopsis candida: glyoxysome [Goswami 2013]; membrane [Goswami 2013]; microsome [Goswami 2013]; mitochondrion [Goswami 2013]
pH range in Meyerozyma guilliermondii / Starmerella apicola / Torulopsis candida: 6-9.5 (high activity) [Goswami 2013]
Temperature optimum in Meyerozyma guilliermondii / Starmerella apicola / Torulopsis candida: 20-30 °C [Goswami 2013]
Temperature range in Meyerozyma guilliermondii / Starmerella apicola / Torulopsis candida: 45 °C (active up to) [Goswami 2013]
Names used in Meyerozyma guilliermondii / Starmerella apicola / Torulopsis candida: alcohol: O2 oxidoreductase [Goswami 2013]; FAO [Goswami 2013]; fatty alcohol oxidase [Goswami 2013]; LCAO [Goswami 2013]; long chain alcohol oxidase [Goswami 2013]

Protein in uncultured marine group II/III euryarchaeote KM3_72_H01: A0A075HNX4 [Rembeza 2022]
Substrates and products in uncultured marine group II/III euryarchaeote KM3_72_H01: 1-decanol + O2 -> decanal + H2O2 [Rembeza 2022]; 1-dodecanol + O2 -> dodecanal + H2O2 [Rembeza 2022]; 1-octanol + O2 -> octanal + H2O2 [Rembeza 2022]; 1-tetradecanol + O2 -> tetradecanal + H2O2 [Rembeza 2022]; enzyme is active with substrates having a carbon chain length of six and above, showing the highest activity with 1-dodecanol [Rembeza 2022]
KM in uncultured marine group II/III euryarchaeote KM3_72_H01: 0.0277 mM for 1-Dodecanol (pH 7.4, 25°C) [Rembeza 2022]
Specific activity in uncultured marine group II/III euryarchaeote KM3_72_H01: 0.23 µmol/min/mg (substrate 1-dodecanol, pH 7.4, 25°C) [Rembeza 2022]
Localisation in uncultured marine group II/III euryarchaeote KM3_72_H01: membrane (sequence contains a predicted membrane binding helix within the substrate binding domain) [Rembeza 2022]
pH optimum in uncultured marine group II/III euryarchaeote KM3_72_H01: 8 [Rembeza 2022]
pH range in uncultured marine group II/III euryarchaeote KM3_72_H01: 5 (almost complete loss of activity) [Rembeza 2022]
Thermal stability in uncultured marine group II/III euryarchaeote KM3_72_H01: 80 °C (30 min, complete loss of activity) [Rembeza 2022]
Renaturation in uncultured marine group II/III euryarchaeote KM3_72_H01: enzyme is able to refold and regain its activity upon heating up to 65°C [Rembeza 2022]

Protein in Mucor circinelloides YR-1: studied in [Silva-Jimenez 2009, Goswami 2013]
Natural substrates and products in Mucor circinelloides YR-1: long-chain alcohol + O2 -> long-chain aldehyde + H2O2 [Goswami 2013]
Substrates and products in Mucor circinelloides YR-1: long-chain alcohol + O2 -> long-chain aldehyde + H2O2 (the enzyme oxidizes alcohol substrates with carbon chain length of usually above C6) [Goswami 2013]

Protein in Candida tropicalis NCYC 470: singe gene FAO [Goswami 2013]
Natural substrates and products in Candida tropicalis NCYC 470: long-chain alcohol + O2 -> long-chain aldehyde + H2O2 [Goswami 2013]
Substrates and products in Candida tropicalis NCYC 470: long-chain alcohol + O2 -> long-chain aldehyde + H2O2 (the enzyme oxidizes alcohol substrates with carbon chain length of usually above C6) [Goswami 2013]

Protein in [Candida] cloacae FERM O-736: two genes FAO1 and FAO2 [Goswami 2013]
Natural substrates and products in [Candida] cloacae FERM O-736: long-chain alcohol + O2 -> long-chain aldehyde + H2O2 [Goswami 2013]
Substrates and products in [Candida] cloacae FERM O-736: long-chain alcohol + O2 -> long-chain aldehyde + H2O2 (the enzyme oxidizes alcohol substrates with carbon chain length of usually above C6) [Goswami 2013]

Protein in Starmerella bombicola KSM36: A0A024FB95 [Takahashi 2016]
Substrates and products in Starmerella bombicola KSM36: 1-dodecanol + O2 -> dodecanal + H2O2 [Takahashi 2016]; the enzyme does not oxidize 2-alkanols [Takahashi 2016]

Protein in Yarrowia lipolytica H222: studied in [Gatter 2014]
Substrates and products in Yarrowia lipolytica H222: dodecan-1-ol + O2 -> dodecanal + H2O2 [Gatter 2014]; glycerol + O2 -> ? [Gatter 2014]

Protein in Yarrowia lipolytica CXAU/A1: YALI0_B14014g (Q6CEP8) [Iwama 2015]
Substrates and products in Yarrowia lipolytica CXAU/A1: 1-dodecanol + O2 -> dodecanal + H2O2 [Iwama 2015]; 1-tetradecanol + O2 -> tetradecanal + H2O2 [Iwama 2015]

Protein in [Candida] cloacae 3152: studied in [Vanhanen 2000]
Substrates and products in [Candida] cloacae 3152: dodecanol + O2 <=> dodecanal + H2O2 [Vanhanen 2000]

Protein in Aspergillus terreus MTCC 6324: isolated from the oil-contaminated soil sample, collected from an oil field of Assam, enzyme form H3 [Kumar 2006]
Substrates and products in Aspergillus terreus MTCC 6324: the fungal enzyme forms H1, H2, H3, and H4 have similar biochemical properties, but show different substrate specificities from short chain alcohol oxidase for H1, aryl alcohol oxidase for H4, and secondary alcohol oxidase for H2, H3 is a long chain alcohol oxidase, overview [Kumar 2006]

Protein in Yarrowia lipolytica H-222: studied in [Il'chenko 1994]

References:
[Vanhanen 2000] Vanhanen, S.; West, M.; Kroon, J.T.M.; Lindner, N.; Casey, J.; Cheng, Q.; Elborough, K.M.; Slabas, A.R. A consensus sequence for long-chain fatty-acid alcohol oxidases from Candida identifies a family of genes involved in lipid.omega-oxidation in yeast with homologues in plants and bacteria (2000), J. Biol. Chem., 275, 4445-4452.
[Il'chenko 1994] Il'chenko, A.P.; Morgunov, I.G.; Honeck, H.; Mauersberger, S.; Vasilkova, N.N.; Muller, H.G. Purification and some properties of alcohol oxidase from the yeast Yarrowia lipolytica H-222 (1994), Biokhimiya, 59, 1312-1319.
[Cheng 2004] Cheng, Q.; Liu, H.T.; Bombelli, P.; Smith, A.; Slabas, A.R. Functional identification of AtFao3, a membrane bound long chain alcohol oxidase in Arabidopsis thaliana (2004), FEBS Lett., 574, 62-68.
[Kumar 2006] Kumar, A.K.; Goswami, P. Functional characterization of alcohol oxidases from Aspergillus terreus MTCC 6324 (2006), Appl. Microbiol. Biotechnol., 72, 906-911.
[Silva-Jimenez 2009] Silva-Jimenez, H.; Zazueta-Novoa, V.; Duron-Castellanos, A.; Rodriguez-Robelo, C.; Leal-Morales, C.A.; Zazueta-Sandoval, R. Intracellular distribution of fatty alcohol oxidase activity in Mucor circinelloides YR-1 isolated from petroleum contaminated soils (2009), Antonie van Leeuwenhoek, 96, 527-535.
[Goswami 2013] Goswami, P.; Chinnadayyala, S.S.; Chakraborty, M.; Kumar, A.K.; Kakoti, A. An overview on alcohol oxidases and their potential applications (2013), Appl. Microbiol. Biotechnol., 97, 4259-4275.
[Takahashi 2016] Takahashi, F.; Igarashi, K.; Hagihara, H. Identification of the fatty alcohol oxidase FAO1 from Starmerella bombicola and improved novel glycolipids production in an FAO1 knockout mutant (2016), Appl. Microbiol. Biotechnol., 100, 9519-9528.
[Gatter 2014] Gatter, M.; Foerster, A.; Baer, K.; Winter, M.; Otto, C.; Petzsch, P.; Jezkova, M.; Bahr, K.; Pfeiffer, M.; Matthaeus, F.; Barth, G. A newly identified fatty alcohol oxidase gene is mainly responsible for the oxidation of long-chain omega-hydroxy fatty acids in Yarrowia lipolytica (2014), FEMS Yeast Res., 14, 858-872.
[Iwama 2015] Iwama, R.; Kobayashi, S.; Ohta, A.; Horiuchi, H.; Fukuda, R. Alcohol dehydrogenases and an alcohol oxidase involved in the assimilation of exogenous fatty alcohols in Yarrowia lipolytica (2015), FEMS Yeast Res., 15, fov014.
[Rembeza 2022] Rembeza, E.; Boverio, A.; Fraaije, M.W.; Engqvist, M.K.M. Discovery of two novel oxidases using a high-throughput activity screen (2022), Chembiochem, 23, e202100510 .